Reaction: 5 malonyl-CoA (MNXM1106093) + 5 (S)-methylmalonyl-CoA (MNXM1107904) + a medium-chain fatty acyl-CoA (MNXM61284) + 22 NADPH (MNXM738702) = 10 CO2 (MNXM13) + 22 NADP(+) (MNXM5) + 10 CoA (MNXM727276) + a mycoketide-CoA (MNXM742935) + 11 H2O (WATER)
Not balanced or not checked.
Compounds:
- malonyl-CoA (MNXM1106093; chebi:57384), C24H33N7O19P3S, charge -5, SMILES CC(C)(COP(=O)([O-])OP(=O)([O-])OC[C@H]1O[C@@H](N2C=NC3=C2N=CN=C3N)[C@H](O)[C@@H]1OP(=O)([O-])[O-])[C@@H](O)C(=O)NCCC(=O)NCCSC(=O)CC(=O)[O-]
- (S)-methylmalonyl-CoA (MNXM1107904; chebi:57327), C25H35N7O19P3S, charge -5, SMILES C[C@@H](C(=O)[O-])C(=O)SCCNC(=O)CCNC(=O)[C@H](O)C(C)(C)COP(=O)([O-])OP(=O)([O-])OC[C@H]1O[C@@H](N2C=NC3=C2N=CN=C3N)[C@H](O)[C@@H]1OP(=O)([O-])[O-]
- a medium-chain fatty acyl-CoA (MNXM61284; chebi:90546), C22H31N7O17P3S*, charge -4, SMILES [*]C(=O)SCCNC(=O)CCNC(=O)[C@H](O)C(C)(C)COP(=O)([O-])OP(=O)([O-])OC[C@H]1O[C@@H](N2C=NC3=C2N=CN=C3N)[C@H](O)[C@@H]1OP(=O)([O-])[O-]
- NADPH (MNXM738702; chebi:57783), C21H26N7O17P3, charge -4, SMILES NC(=O)C1=CN([C@@H]2O[C@H](COP(=O)([O-])OP(=O)([O-])OC[C@H]3O[C@@H](N4C=NC5=C4N=CN=C5N)[C@H](OP(=O)([O-])[O-])[C@@H]3O)[C@@H](O)[C@H]2O)C=CC1
- CO2 (MNXM13; chebi:16526), CO2, charge 0, SMILES O=C=O
- NADP(+) (MNXM5; chebi:58349), C21H25N7O17P3, charge -3, SMILES NC(=O)C1=CC=C[N+]([C@@H]2O[C@H](COP(=O)([O-])OP(=O)([O-])OC[C@H]3O[C@@H](N4C=NC5=C4N=CN=C5N)[C@H](OP(=O)([O-])[O-])[C@@H]3O)[C@@H](O)[C@H]2O)=C1
- CoA (MNXM727276; chebi:57287), C21H32N7O16P3S, charge -4, SMILES CC(C)(COP(=O)([O-])OP(=O)([O-])OC[C@H]1O[C@@H](N2C=NC3=C2N=CN=C3N)[C@H](O)[C@@H]1OP(=O)([O-])[O-])[C@@H](O)C(=O)NCCC(=O)NCCS
- a mycoketide-CoA (MNXM742935; chebi:142474), C47H83N7O16P3S*, charge -4, SMILES [*]C[C@H](C)CCC[C@H](C)CCC[C@H](C)CCC[C@H](C)CCC[C@H](C)CCCSCCNC(=O)CCNC(=O)[C@H](O)C(C)(C)COP(=O)([O-])OP(=O)([O-])OC[C@H]1O[C@@H](N2C=NC3=C2N=CN=C3N)[C@H](O)[C@@H]1OP(=O)([O-])[O-]
- H2O (WATER; mnx:WATER), H2O, charge 0, SMILES [H]O[H]

The same reaction in each source database:
- Rhea: a medium-chain fatty acyl-CoA + 5 (S)-methylmalonyl-CoA + 5 malonyl-CoA + 22 NADPH + 32 H(+) = a mycoketide-CoA + 10 CO2 + 22 NADP(+) + 10 CoA + 11 H2O

Names: mycoketide-CoA synthase
EC numbers: 2.3.1.295 (mycoketide-CoA synthase)
Source identifiers: Rhea 58028
MetaNetX MNXR171028
